Reaction network of the vascular endothelial growth factor receptor (VEGFR) signaling model
A General Network Pharmacodynamic Model–Based Design Pipeline for Customized Cancer Therapy Applied to the VEGFR Pathway. X-Y Zhang, et al. CPT Pharmacometrics Syst Pharmacol. 2014 Jan;3(1):e92. PMC3910016, F2

Reaction network of the vascular endothelial growth factor receptor (VEGFR) signaling model. Double-sided line-head arrows depict reversible binding reactions. Single-sided line-head arrows depict chemical transformation. Single arrow head toward the species to denotes synthesis. ϕ denotes degradation. Negative feedback is depicted with blue lines. The numbers correspond to the reactions shown in Supplementary Table S1. DAG, diacylglycerol; GDP, guanosine diphosphate; IP3, inositol triphosphate; MEK, methyl ethyl ketone; NF1, neurofibromatosis type 1; PDK, phosphoinositide-dependent kinase; PLCγ, phospholipase C γ; RKIP, raf kinase inhibitor protein.
